# NCR3LG1
Organism: Homo sapiens

Complexes listed under this subunit:
- NCR3LG1 x2 [PDB; PDB:4zso]
- NCR3 x2, NCR3LG1 x3 [PDB; PDB:3pv6, PDB:6yjp]